catalase
EC 1.11.1.6
Class: Oxidoreductases > Acting on a peroxide as acceptor > Peroxidases
Systematic name: hydrogen-peroxide:hydrogen-peroxide oxidoreductase
Also called: equilase; caperase; optidase; catalase-peroxidase; CAT

## Reaction
- 2 H2O2 = O2 + 2 H2O

## Reactions in KEGG
- Methanol + Hydrogen peroxide <=> Formaldehyde + 2 H2O (R00602)
- 2 3-Hydroxyanthranilate + 4 Oxygen <=> Cinnavalininate + 2 Superoxide + 2 Hydrogen peroxide + 2 H+ (R02670)
- 2 Hydrogen peroxide <=> Oxygen + 2 H2O (R00009)

## Substrates
- H2O2

## Products
- O2; H2O

## Pathways
- Tryptophan metabolism (map00380)
- Glyoxylate and dicarboxylate metabolism (map00630)
- Metabolic pathways (map01100)
- Biosynthesis of secondary metabolites (map01110)

## Comment
- A hemoprotein. A manganese protein containing MnIII in the resting state, which also belongs here, is often called pseudocatalase. The enzymes from some organisms, such as Penicillium simplicissimum, can also act as a peroxidase (EC 1.11.1.7) for which several organic substances, especially ethanol, can act as a hydrogen donor. Enzymes that exhibit both catalase and peroxidase activity belong under EC 1.11.1.21, catalase-peroxidase.

## Orthologs
- dichlorochromopyrrolate synthase / catalase (rebD, K19885)
- manganese catalase (ydbD, K07217)
- catalase (katE, CAT, K03781): human CAT; budding yeast CTA1, CTT1; Arabidopsis CAT3, CAT1, CAT2; E. coli katE

## History
- EC 1.11.1.6 created 1961, modified 1986, modified 1999, modified 2013

## References
- Herbert D and Pinsent J. Crystalline bacterial catalase. Biochem J 43:193-202 (1948) PMID:16748386
- Herbert D and Pinsent J. Crystalline human erythrocyte catalase. Biochem J 43:203-5 (1948) PMID:16748387
- Keilin D and Hartree EF. Coupled oxidation of alcohol. Proc R Soc Lond B Biol Sci 119:141-159 (1936)
- Kono Y and Fridovich I. Isolation and characterization of the pseudocatalase of Lactobacillus plantarum. J Biol Chem 258:6015-9 (1983) PMID:6853475
- Nicholls P and Schonbaum GR. Catalases. In: Boyer PD, Lardy H, Myrback K (eds). The Enzymes. 2nd ed. Vol. 8. New York: Academic Press; 1963. p. 147-225.
